Pathway figure: MicroRNA-301a Mediated Regulation of Kv4.2 in Diabetes: Identification of Key Modulators
Paper: MicroRNA-301a Mediated Regulation of Kv4.2 in Diabetes: Identification of Key Modulators. Siva K. Panguluri, et al. PLoS One. 2013;8(4):e60545. PMC3616003, F10
Text mining of the figure suggests these Homo sapiens genes: KCNA4, KCNA5, SIX1, SCN5A, LDHA, SCN1B, MEF2C, KCNJ2, GATA4, SRF, MYH6, GATA6, MYH7, PITX2, KCND2, KCNIP2, IRX5
Text mining of the figure suggests these Mus musculus genes: Kcna4, Kcna5, Six1, Scn5a, Ldha, Scn1b, Mef2c, Kcnj2, Gata4, Srf, Myh6, Gata6, Myh7, Pitx2, Kcnd2, Kcnip2, Irx5

Caption: The differentially regulated genes in qRT-PCR analysis in right ventricle of db/db hearts compared to their wild type controls were taken as input data and Ingenuity Pathway Analysis (IPA) software was used to build interactive network(s) based on the relations available from its library. Genes shown in green color were down-regulated and up-regulated genes were shown in red color, where intensity of color is proportional to the fold values. Dotted arrows represent indirect relations and solid lines represent direct relations between the genes. Genes that are present in the network but not present in the input data are shown without any color.
